# CadN2
Organism: Drosophila melanogaster
Protein name: Putative neural-cadherin 2

Ligands in cell-cell communication lists:
- BthD (Selenoprotein BthD): listed by FlyPhoneDB2; other; low rank; prediction
- CadN (Neural-cadherin): listed by FlyPhoneDB2; other; moderate rank; prediction
- CadN2 (Putative neural-cadherin 2): listed by FlyPhoneDB2; other; high rank; annotation